Organism: Corynebacterium diphtheriae (strain ATCC 700971 / NCTC 13129 / Biotype gravis)

Sub-pathway: L-threonine from L-aspartate
Step 4 of 5: Homoserine kinase, gene thrB (DIP1037), UniProt Q6NHU3, EC 2.7.1.39
  L-homoserine + ATP = O-phospho-L-homoserine + ADP + H(+) [RHEA:13985]
  Location: Cytoplasm
  Evidence for the pathway: by sequence model

Pathway: L-threonine biosynthesis (amino-acid biosynthesis) in Corynebacterium diphtheriae (strain ATCC 700971 / NCTC 13129 / Biotype gravis).
